Organism: Homo sapiens

Regulation collected from pathway and interaction resources:
- Signalling regulators without a cited paper, each activates [this gene product]: FURIN [Wang]
- AR (Androgen receptor) regulates transcription of [this gene product] [HTRIdb; PMID 20610535]
- FOXP3 (Forkhead box protein P3) regulates transcription of [this gene product] [HTRIdb; PMID 20554955]
- hsa-miR-124-3p targets the mRNA of [this gene product] [ncRDeathDB; PMID 25736362]
- hsa-miR-124-5p targets the mRNA of [this gene product] [ncRDeathDB; PMID 25736362]
- Binding partners, no direction known: LRP6 [HPRD, SPIKE; PMID 16564009, 17145710]; SMAD2 [HPRD, SPIKE; PMID 15231748]

Intercellular roles and location: cell surface, extracellular, intracellular, plasma membrane, plasma membrane transmembrane, receptor, secreted, transmembrane, transmembrane predicted

Target: ANTXR2
Identifier: P58335
Protein name: Anthrax toxin receptor 2